Organism: Mus musculus

Ligands in cell-cell communication lists:
- Txlna (Alpha-taxilin): listed by LIANA mouse consensus

Receptor: Stx3
Protein name: Syntaxin-3